# WT1 (WT1 transcription factor)

Organism: Homo sapiens
Source: CollecTRI
Content: signed transcription factor to target gene interactions collected from curated and text-mined resources

Activated targets (37):
- SOD1 (superoxide dismutase 1): ExTRI, SIGNOR; PMID 9867871
- ODC1 (ornithine decarboxylase 1): ExTRI, TRRUST; PMID 10047468, 8604351
- DNMT3A (DNA methyltransferase 3 alpha): GOA, SIGNOR, TRRUST; PMID 23042785
- NR0B1 (nuclear receptor subfamily 0 group B member 1): ExTRI, GEREDB; PMID 10022915, 12151099
- DUSP6 (dual specificity phosphatase 6): ExTRI, GEREDB, NTNU curated; PMID 18644985
- CDKN1A (cyclin dependent kinase inhibitor 1A): ExTRI, NTNU curated, TRRUST; PMID 10224085, 17160023, 18202757
- CX3CL1 (C-X3-C motif chemokine ligand 1): CytReg, TRRUST; PMID 17430890
- VEGFA (vascular endothelial growth factor A): ExTRI, GEREDB, TRRUST; PMID 16572586, 17127464, 20871039, 22030397, 22172722
- TGFB1 (transforming growth factor beta 1): CytReg, ExTRI; PMID 10586431, 21378152, 8058069
- EPOR (erythropoietin receptor): ExTRI, GEREDB, NTNU curated; PMID 18424770
- ADGRE5 (adhesion G protein-coupled receptor E5): TRRUST; PMID 22313360
- CCN3 (cellular communication network factor 3): DoRothEA-A, ExTRI, TFactS, TRRUST; PMID 11502835, 8622864, 9626060
- WNT4 (Wnt family member 4): ExTRI, GEREDB, NTNU curated; PMID 12082525, 20161747, 21871842, 22465478
- POU4F2 (POU class 4 homeobox 2): ExTRI, GEREDB; PMID 12609742
- VDR (vitamin D receptor): ExTRI, TRRUST; PMID 11050081, 11373341, 11773605, 23362234
- ITGA4 (integrin subunit alpha 4): GEREDB; PMID 16920711
- DNMT3L (DNA methyltransferase 3 like): GOA; PMID 23042785
- NPHS1 (NPHS1 adhesion molecule, nephrin): DoRothEA-A, ExTRI, NTNU curated, SIGNOR, TRRUST; PMID 15504938, 15579507, 16631587, 21980157, 23768159
- AREG (amphiregulin): ExTRI, SIGNOR; PMID 10490105, 14736876, 19416806
- CD14 (CD14 molecule): TRRUST; PMID 9484784
- FGF8 (fibroblast growth factor 8): GEREDB; PMID 18644985
- PODXL (podocalyxin like): DoRothEA-A, ExTRI, SIGNOR, TRRUST; PMID 11719225, 15155752, 19050011
- BCL2L1 (BCL2 like 1): ExTRI, GEREDB; PMID 16912181, 22898820
- NDRG2 (NDRG family member 2): ExTRI, GEREDB, TRRUST; PMID 17688410
- AMH (anti-Mullerian hormone): ExTRI, NTNU curated, TRRUST; PMID 10741423, 11097782, 11259267, 12151099, 12732652, 12855602, 15383177, 18445271
- HBEGF (heparin binding EGF like growth factor): TRRUST; PMID 17430890, 22641673
- SMAD3 (SMAD family member 3): ExTRI, NTNU curated, TRRUST; PMID 20842112
- ETS1 (ETS proto-oncogene 1, transcription factor): DoRothEA-A, ExTRI, HTRI, NTNU curated, TRRUST; PMID 18212735, 20842112
- JUN (Jun proto-oncogene, AP-1 transcription factor subunit): ExTRI, TRRUST; PMID 20842112, 8058069
- NES (nestin): GEREDB; PMID 17912546, 18212735
- ITGAX (integrin subunit alpha X): TRRUST; PMID 9484784
- IL10 (interleukin 10): CytReg, ExTRI, GEREDB; PMID 20974136
- SLC29A4 (solute carrier family 29 member 4): ExTRI, NTNU curated, SIGNOR; PMID 18523561
- CXXC5 (CXXC finger protein 5): ExTRI, TRRUST; PMID 20220130
- CKM (creatine kinase, M-type): TRRUST; PMID 8389468
- SRY (sex determining region Y): ExTRI, TRRUST; PMID 11278460, 18445271, 19457926
- SNURF (SNRPN upstream open reading frame): GEREDB; PMID 11866449

Repressed targets (36):
- IGF1 (insulin like growth factor 1): ExTRI, TRRUST; PMID 7791758, 9076342
- STIM1 (stromal interaction molecule 1): ExTRI, GEREDB, TRRUST; PMID 20123987
- IGF2 (insulin like growth factor 2): DoRothEA-A, ExTRI, HTRI, NTNU curated, TRRUST; PMID 10606246, 1323141, 7535092, 7553624, 7862533, 8119964, 8196623, 8634146, 9460996, 9927198
- NR5A1 (nuclear receptor subfamily 5 group A member 1): GEREDB, TRRUST; PMID 12130543, 19001523
- TERT (telomerase reverse transcriptase): ExTRI, NTNU curated, TRRUST; PMID 10601322, 12807729, 18754863, 20842112, 22654424
- CAMP (cathelicidin antimicrobial peptide): TRRUST; PMID 12213901
- FASN (fatty acid synthase): GEREDB; PMID 17599043
- EGR1 (early growth response 1): ExTRI, NTNU curated; PMID 7609158, 7926762, 8530399
- REN (renin): ExTRI, GEREDB, SIGNOR; PMID 18496514
- MYC (MYC proto-oncogene, bHLH transcription factor): ExTRI, NTNU curated, TRRUST; PMID 15286719, 17634147, 20842112
- MYCN (MYCN proto-oncogene, bHLH transcription factor): ExTRI, GEREDB, NTNU curated, TRRUST; PMID 10470095
- IRF8 (interferon regulatory factor 8): ExTRI, TRRUST; PMID 20237505
- IGF1R (insulin like growth factor 1 receptor): DoRothEA-A, ExTRI, HTRI, TRRUST; PMID 10499530, 11001824, 11896622, 12444079, 15345673, 16698800, 7497000, 7791758, 8390684, 9076342
- CAT (catalase): ExTRI, GEREDB; PMID 11479230, 15548352
- AR (androgen receptor): ExTRI, TRRUST; PMID 11299720
- USP18 (ubiquitin specific peptidase 18): ExTRI, NTNU curated; PMID 23291318
- TBXA2R (thromboxane A2 receptor): DoRothEA-A, ExTRI, HTRI, TRRUST; PMID 19067769
- CCNE1 (cyclin E1): ExTRI, GEREDB, TRRUST; PMID 11919196, 16698800
- CYP19A1 (cytochrome P450 family 19 subfamily A member 1): ExTRI, GEREDB, TRRUST; PMID 12213901, 14580722
- ZYX (zyxin): GEREDB; PMID 17912546
- SNAI2 (snail family transcriptional repressor 2): ExTRI, NTNU curated, TRRUST; PMID 17430890, 23469079
- CCN2 (cellular communication network factor 2): ExTRI, NTNU curated, TRRUST; PMID 10973960
- CIAO1 (cytosolic iron-sulfur assembly component 1): TRRUST; PMID 9556563
- CDC73 (cell division cycle 73): ExTRI, TRRUST; PMID 24257751
- CDH1 (cadherin 1): ExTRI, TRRUST; PMID 10753894, 23298185, 23945386
- MLH1 (mutL homolog 1): ExTRI, GOA; PMID 18829110, 23042785
- MYB (MYB proto-oncogene, transcription factor): DoRothEA-A, ExTRI, GEREDB, HTRI, NTNU curated, TRRUST; PMID 7559553
- UBE2I (ubiquitin conjugating enzyme E2 I): TRRUST; PMID 8798754
- PDGFA (platelet derived growth factor subunit A): DoRothEA-A, ExTRI, HTRI, TRRUST; PMID 1332065, 1429549, 15297375, 22902878, 7535092, 7845666, 7927908, 8415628
- GNAI1 (G protein subunit alpha i1): GEREDB; PMID 8530517
- MDM2 (MDM2 proto-oncogene): GEREDB; PMID 10744705
- PAX2 (paired box 2): DoRothEA-A, ExTRI, NTNU curated, SIGNOR, TRRUST; PMID 19401348, 21378168, 7720589, 9738017, 9916932
- EGFR (epidermal growth factor receptor): ExTRI, GEREDB, TRRUST; PMID 11071895, 19014381, 19321755, 20944147, 7588596, 8827073, 9291179
- TGFB2 (transforming growth factor beta 2): GOA; PMID 23042785
- SIM1 (SIM bHLH transcription factor 1): GOA; PMID 23042785
- WT1 (WT1 transcription factor): ExTRI, HTRI, NTNU curated; PMID 10406804, 10452544, 11221883, 11243407, 11299720, 12738801, 14701728, 14988020, 15540161, 15607745, 17119250, 17605874 and 21 more

Targets with no sign in the literature, counted as activated by default (84):
- ABCB1 (ATP binding cassette subfamily B member 1): ExTRI, TRRUST; PMID 10392899, 10860921, 11734301
- ABCC3 (ATP binding cassette subfamily C member 3): ExTRI; PMID 18523561
- ADAMTS16 (ADAM metallopeptidase with thrombospondin type 1 motif 16): ExTRI; PMID 23661704
- ADAT2 (adenosine deaminase tRNA specific 2): ExTRI; PMID 18523561
- AKT1 (AKT serine/threonine kinase 1): ExTRI; PMID 24228711
- ALDH1A2 (aldehyde dehydrogenase 1 family member A2): ExTRI; PMID 21343363
- AMER1 (APC membrane recruitment protein 1): ExTRI; PMID 19416806
- AMHR2 (anti-Mullerian hormone receptor type 2): ExTRI; PMID 17420277
- ATP7A (ATPase copper transporting alpha): ExTRI; PMID 8950987
- BAIAP3 (BAI1 associated protein 3): TFactS
- BAK1 (BCL2 antagonist/killer 1): ExTRI; PMID 16166292, 19050011
- BASP1 (brain abundant membrane attached signal protein 1): ExTRI; PMID 14701728, 21269271, 21871842
- BCL2 (BCL2 apoptosis regulator): ExTRI, TRRUST; PMID 10406804, 12644474, 16760668, 9235968
- CALCA (calcitonin related polypeptide alpha): ExTRI; PMID 9365158
- CD34 (CD34 molecule): ExTRI; PMID 17688410
- CDH2 (cadherin 2): ExTRI; PMID 23469079
- CDH5 (cadherin 5): ExTRI; PMID 20811903
- CDKN2B (cyclin dependent kinase inhibitor 2B): ExTRI; PMID 18829110
- CHEK2 (checkpoint kinase 2): ExTRI; PMID 18829110
- CNOT9 (CCR4-NOT transcription complex subunit 9): GEREDB; PMID 9815658
- CORO1B (coronin 1B): ExTRI; PMID 23562652
- CREBBP (CREB binding lysine acetyltransferase): ExTRI; PMID 19549856
- CSF1 (colony stimulating factor 1): CytReg, ExTRI; PMID 8407965
- CSF3 (colony stimulating factor 3): ExTRI; PMID 16484585
- CTCF (CCCTC-binding factor): TRRUST; PMID 24534946
- CYP2B6 (cytochrome P450 family 2 subfamily B member 6): ExTRI; PMID 12213901
- DAPK1 (death associated protein kinase 1): ExTRI; PMID 18829110
- EGF (epidermal growth factor): ExTRI; PMID 17430890
- EPO (erythropoietin): ExTRI; PMID 16467207
- ERBB2 (erb-b2 receptor tyrosine kinase 2): ExTRI; PMID 20204298
- EREG (epiregulin): TRRUST; PMID 17430890
- ESR1 (estrogen receptor 1): ExTRI; PMID 16087727, 18708366
- FASLG (Fas ligand): ExTRI; PMID 23832418
- GC (GC vitamin D binding protein): ExTRI; PMID 17127464
- GDNF (glial cell derived neurotrophic factor): ExTRI; PMID 23559339
- GHRHR (growth hormone releasing hormone receptor): ExTRI; PMID 9366517
- GRP (gastrin releasing peptide): ExTRI; PMID 12911284
- HOXA10 (homeobox A10): TRRUST; PMID 23888944
- HSPA4 (heat shock protein family A (Hsp70) member 4): ExTRI; PMID 9553041
- HTRA2 (HtrA serine peptidase 2): ExTRI; PMID 20543571
- IFITM2 (interferon induced transmembrane protein 2): ExTRI; PMID 18231640
- IGFBP4 (insulin like growth factor binding protein 4): ExTRI; PMID 11573961
- IL1B (interleukin 1 beta): ExTRI; PMID 12637574
- IL2RB (interleukin 2 receptor subunit beta): TRRUST; PMID 11960373
- INHA (inhibin subunit alpha): ExTRI; PMID 23326390, 8544844, 8701090
- INSR (insulin receptor): ExTRI; PMID 11145562, 12444079, 16087727, 16647191, 8390684, 9441865
- JUNB (JunB proto-oncogene, AP-1 transcription factor subunit): TRRUST; PMID 17430890
- KIRREL2 (kirre like nephrin family adhesion molecule 2): ExTRI; PMID 21980157
- KIT (KIT proto-oncogene, receptor tyrosine kinase): ExTRI; PMID 18424770
- KLK3 (kallikrein related peptidase 3): ExTRI, TRRUST; PMID 18631392
- LITAF (lipopolysaccharide induced TNF factor): ExTRI; PMID 8530399
- MAP4 (microtubule associated protein 4): ExTRI; PMID 8956998
- MEN1 (menin 1): ExTRI; PMID 21378168
- MMP9 (matrix metallopeptidase 9): ExTRI; PMID 17579045
- MPO (myeloperoxidase): ExTRI; PMID 16440314
- NOS2 (nitric oxide synthase 2): ExTRI; PMID 12911284
- NTRK2 (neurotrophic receptor tyrosine kinase 2): ExTRI; PMID 16264195
- NUP210 (nucleoporin 210): ExTRI; PMID 15613247
- PRM1 (protamine 1): ExTRI; PMID 19067769, 24747176
- RARA (retinoic acid receptor alpha): ExTRI; PMID 7700638
- RB1 (RB transcriptional corepressor 1): ExTRI; PMID 12444079
- RYK (receptor like tyrosine kinase): ExTRI; PMID 9366517
- S100A10 (S100 calcium binding protein A10): ExTRI; PMID 20840848
- SALL2 (spalt like transcription factor 2): ExTRI; PMID 24040083
- SDC1 (syndecan 1): ExTRI; PMID 8895526
- SF1 (splicing factor 1): ExTRI; PMID 12130543, 12213901, 14580722
- SLC10A4 (solute carrier family 10 member 4): ExTRI; PMID 8634146
- SLC31A1 (solute carrier family 31 member 1): ExTRI; PMID 9867871
- SLC5A5 (solute carrier family 5 member 5): ExTRI; PMID 15961562
- SLC6A6 (solute carrier family 6 member 6): ExTRI, GEREDB; PMID 11140355, 12681485
- SP1 (Sp1 transcription factor): ExTRI; PMID 8407965
- SPRY1 (sprouty RTK signaling antagonist 1): ExTRI, NTNU curated; PMID 12882970
- SRPK1 (SRSF protein kinase 1): ExTRI; PMID 22172722
- STAG2 (STAG2 cohesin complex component): ExTRI; PMID 15184045
- SULF1 (sulfatase 1): ExTRI; PMID 20855470
- SULF2 (sulfatase 2): ExTRI; PMID 20855470
- TBX18 (T-box transcription factor 18): ExTRI; PMID 23469079
- TFAP2A (transcription factor AP-2 alpha): ExTRI; PMID 9858544
- THBS1 (thrombospondin 1): ExTRI, TRRUST; PMID 10340386, 15542786, 15618543
- TJP1 (tight junction protein 1): ExTRI; PMID 23469079
- TMPO (thymopoietin): ExTRI; PMID 19067769, 19747485, 24747176
- U2AF2 (U2 small nuclear RNA auxiliary factor 2): TRRUST; PMID 9784496
- VEGFB (vascular endothelial growth factor B): TRRUST; PMID 17127464
- WTAP (WT1 associated protein): ExTRI, TRRUST; PMID 17095724, 17936204
